Reaction: Acceptor + 11beta,21-Dihydroxy-3,20-oxo-5beta-pregnan-18-al <-> Reduced acceptor + Aldosterone (SABIO-RK)